MNXR132408: thermolysin

Reaction: Benzyloxycarbonyl-Phe + Ser-Ala = Benzyloxycarbonyl-Phe-Ser-Ala + H2O
Not balanced or not checked.
EC numbers: 3.4.24.27 (thermolysin)

The same reaction in each source database:
- SABIO-RK 13866: H2O + Benzyloxycarbonyl-Phe-Ser-Ala = Benzyloxycarbonyl-Phe + Ser-Ala
